# compound 2 [PMID: 15546730]
Type: synthetic organic

Targets:
- BLK proto-oncogene, Src family tyrosine kinase [BLK] (inhibitor, inhibition; pIC50 9.0; human; PMID 15546730)
- FGR proto-oncogene, Src family tyrosine kinase [FGR] (inhibitor, inhibition; pIC50 9.0; human; PMID 15546730)
- FYN proto-oncogene, Src family tyrosine kinase [FYN] (inhibitor, inhibition; pIC50 9.0; human; PMID 15546730)
- HCK proto-oncogene, Src family tyrosine kinase [HCK] (inhibitor, inhibition; pIC50 8.7; human; PMID 15546730)
- Janus kinase 3 [JAK3] (inhibitor, inhibition; pIC50 8.2; human; PMID 15546730)
- LCK proto-oncogene, Src family tyrosine kinase [LCK] (inhibitor, inhibition; pIC50 9.0; human; PMID 15546730)
- SRC proto-oncogene, non-receptor tyrosine kinase [SRC] (inhibitor, inhibition; pIC50 9.0; human; PMID 15546730)